# Atf1 (activating transcription factor 1)

Organism: Mus musculus
Source: PhosphoSitePlus regulatory sites

Modified sites with a known effect (3):
- S36 phosphorylation: VHQVSSLsESEESQD | function: molecular association, regulation | process: cell growth, induced; transcription, induced | protein binding: HSF1 (induced) | note: HSP70 expression, increases cell survival | PMID 25312646
- S41 phosphorylation: SLSESEEsQDSSDSI | function: molecular association, regulation | process: cell growth, induced; transcription, induced | protein binding: HSF1 (induced) | note: HSP70 expression, increases cell survival | PMID 25312646
- S63 phosphorylation: GILARRPsYRKILKD | domain pKID | function: molecular association, regulation; acetylation | process: cell growth, inhibited | other binding: DNA (disrupted) | note: HSF1 acetylation, Decreased cell survival, disrupts HSF1 binding to HSP70 promoter | PMID 25312646

Protein type: Transcription factor
UniProt: P81269
